MNXR119424: reaction in the MetaNetX namespace

Reaction: parthenolide (MNXM1371902) + an oxidized flavin (MNXM729100) + H2O (WATER) = a reduced flavin (MNXM728238) + O2 (MNXM735438) + (+)-costunolide (MNXM735753)
Not balanced or not checked.
EC numbers: 1.14.14

The same reaction in each source database:
- MetaCyc RXN-15531: (+)-costunolide (12,6alpha) + a reduced [NADPH-hemoprotein reductase] + dioxygen => parthenolide + an oxidized [NADPH-hemoprotein reductase] + H2O
